Pathway figure: Try or Die: Dynamics of Plant Respiration and How to Survive Low Oxygen Conditions
Paper: Try or Die: Dynamics of Plant Respiration and How to Survive Low Oxygen Conditions. Jay Jethva, et al. Plants (Basel). 2022 Jan;11(2):205. PMC8780655, F2
Possible Homo sapiens genes, matched automatically to the figure's text: RCD1, ATP8A2, STUB1, MYCBP2, PLEKHB1, CNOT9, KANSL3, HRG, NRG1, SLC48A1, NUCB1

Caption: Transcriptional regulators under hypoxia. Under O2 limitation, the mitochondrial function is impaired leading to lower ATP production. An energy crisis induces dissociation of the ACBP1-RAP2.12 complex at the plasma membrane. Released RAP2.12 translocates to the nucleus and free RAP2.12 protein is stabilized upon a dysfunctional N-degron pathway, which uses O2 as a co-substrate. The post-translational modification of RAP2.12 by mitogen-activated protein kinases (MPKs) and calcineurin-b-like interacting kinases (CIPKs) may regulate transcription factor (TF) function. In the nucleus, RAP2.12 activates hypoxia-responsive genes (HRG) and binds to the hypoxia-responsive promoter element (HRPE, shown as “H”) within target promoters. Endoplasmic reticulum-(ER-)localized ANAC017 is mobilized upon a mitochondrial dysfunction signal under hypoxia, potentially by reactive oxygen species (ROS). Nuclear ANAC017 is regulated in its function via physical interaction with radical-induced cell death 1 (RCD1) and binds to target gene promoters harboring the mitochondrial dysfunction motif (MDM, shown as “M”). Chloroplast signals under hypoxia are suggested to be transmitted to the nucleus by phosphate starvation response 1 (PHR1) and lead to the activation of galactolipid genes. Chlp, chloroplast; ER, endoplasmic reticulum; Mito, mitochondrion; Nuc, nucleus.
